Pathway figure: Notch activity in different contexts, exemplified here within the context of epithelial tissues and cells (olive-green cells, partly with brush border)
Paper: Context Matters: NOTCH Signatures and Pathway in Cancer Progression and Metastasis. Julia O. Misiorek, et al. Cells. 2021 Jan;10(1):94. PMC7827494, Figure 5
Automatic matches of the figure's words to Mus musculus gene names (unchecked): Caf, tip, Jag1

Caption: Notch activity in different contexts, exemplified here within the context of epithelial tissues and cells (olive-green cells, partly with brush border). Notch activity is important in stem cell renewal and differentiation (top-right). This is hijacked in some cancer cell types to maintain stem-like features such as unlimited proliferation and acquiring resistance to radio/chemotherapy (cells orange-brown color), in others to gain a mesenchymal phenotype (gray cells) that can resemble the phenotype of cancer-associated fibroblasts (CAFs, dark brown) and may result in collective invasion, characteristic for epithelial cells. As tumors grow, they may become increasingly hypoxic, which triggers neo-angiogenesis. The vasculature (endothelial cells, turquoise) is positive for Notch receptors and ligands, thus the interaction of the vasculature with tumor cells is likely a factor in invasiveness. One of the most striking features of Notch signaling, via Jag1 and hyb-E/M (hybrid epithelial-to-mesenchymal transition), is its supportive role in circulating clusters of tumor cells that have particularly high metastatic potential (olive colored, rounded cells), partnering also with immune cells (stellate, blue cells with red nuclei). The inset shows the ligand–receptor activation between 2 cells. Gene symbols explained in the text.
